fibrinogen beta chain
KEGG ortholog K03904
Symbol: FGB

Pathways
- IgSF CAM signaling (map04517)
- Integrin signaling (map04518)
- Complement and coagulation cascades (map04610)
- Platelet activation (map04611)
- Neutrophil extracellular trap formation (map04613)
- Coronavirus disease - COVID-19 (map05171)

Diseases
- Congenital fibrinogen deficiency (H00222)
- Inherited thrombophilia (H00223)

Functional classification
- KEGG Orthology (KO) > Brite Hierarchies > Protein families: signaling and cellular processes > Exosome
- KEGG Orthology (KO) > Brite Hierarchies > Protein families: signaling and cellular processes > Glycosaminoglycan binding proteins
- Exosome > Exosomal proteins > Exosomal proteins of hepatic cells
- Glycosaminoglycan binding proteins > Heparan sulfate / Heparin > Extracellular matrix molecules
- Glycosaminoglycan binding proteins > Hyaluronan > Extracellular matrix or blood plasma proteins

Genes in model organisms
- Homo sapiens (human): FGB
- Mus musculus (house mouse): Fgb
- Rattus norvegicus (rat): Fgb
- Danio rerio (zebrafish): fgb

References
- Chung DW et al. Characterization of complementary deoxyribonucleic acid and genomic deoxyribonucleic acid for the beta chain of human fibrinogen. Biochemistry 22:3244-50 (1983) PMID:6688356
- Mosesson MW. Fibrinogen and fibrin structure and functions. J Thromb Haemost 3:1894-904 (2005) doi:10.1111/j.1538-7836.2005.01365.x
- Jeff JM et al. Replication and characterisation of genetic variants in the fibrinogen gene cluster with plasma fibrinogen levels and haematological traits in the Third National Health and Nutrition Examination Survey. Thromb Haemost 107:458-67 (2012) doi:10.1160/TH11-07-0497
